Operon: ytfI to gerW operon
Species: Bacillus subtilis 168
Database: SubtiWiki

Genes in order:
1. ytfI (BSU_29510): sporulation protein
2. gerW (BSU_29500): germination protein

Sigma factor: sigF
